Pathway figure: Cholesterol biosynthesis pathway is altered in CEM/R2 cells
Paper: Increased lanosterol turnover: a metabolic burden for daunorubicin-resistant leukemia cells. Claudia Stäubert, et al. Med Oncol. 2016;33:6. PMC4689760, F1
Candidate Homo sapiens genes, from OCR of the figure and alias matching: HMGCS1, HMGCR, IDI1, KLHL27, FDFT1, SQLE, LSS, CYP51A1, DHCR24, TM7SF2, MSMO1, NSDHL, HSD17B7, EBP, SC5D, DHCR7, SOAT1, SOAT2, LIPA, ABCA1
Candidate Mus musculus genes, from OCR of the figure and alias matching: Hmgcs1, Hmgcr, Idi1, Ipp, Fdft1, Sqle, Lss, Dhcr24, Tm7sf2, Msmo1, Nsdhl, Hsd17b7, Ebp, Sc5d, Dhcr7, Soat1, Soat2, Lipa, Abca1

Caption: Cholesterol biosynthesis pathway is altered in CEM/R2 cells. a Outlined cholesterol synthesis pathway in which all genes with increased mRNA expression are highlighted in green and HMGCR as its mRNA expression level is lower in CEM/R2 cells is highlighted in red. Major points of inhibition by cholesterol biosynthesis inhibitors are highlighted in red. b mRNA expression levels of all genes involved in the cholesterol biosynthetic pathway is shown as log2 fold over relative mRNA expression for each gene in CEM cells. Significance was assessed using a two-tailed unpaired t test. Data are shown as mean ± SEM of six independent experiments. *P ≤ 0.05; **P ≤ 0.01; ***P ≤ 0.001
